Reaction: 1-22:6(4Z,7Z,10Z,13Z,16Z,19Z)-2-lysophosphatidylethanolamine + (9Z,12Z)-octadecadienoate = Phosphatidylethanolamine(22:6(4Z,7Z,10Z,13Z,16Z,19Z)/18:2(9Z,12Z)) + H2O
Not balanced or not checked.

The same reaction in each source database:
- BiGG: H+ + Linoleic acid (all cis C18:2) n-6 + 1-22:6(4Z,7Z,10Z,13Z,16Z,19Z)-2-lysophosphatidylethanolamine = H2O H2O + Phosphatidylethanolamine(22:6(4Z,7Z,10Z,13Z,16Z,19Z)/18:2(9Z,12Z))

Names: Phospholipase A2 (22:6(4Z,7Z,10Z,13Z,16Z,19Z)/18:2(9Z,12Z)) (phosphatidylethanolamine)

Source identifiers: BiGG PLA2PE_DHA_LNA_c
MetaNetX MNXR160950
